Transcription factor: Bcl11b (B cell leukemia/lymphoma 11B)
Species: Mus musculus
Database: TRRUST v2
Content: regulatory links found by sentence-based text mining and checked by hand

Activated targets (2):
- Bcl2l1 (BCL2-like 1): PMID 17369851
- Cdkn1b (cyclin dependent kinase inhibitor 1B): PMID 17369851

Repressed targets (3):
- Ahr (aryl-hydrocarbon receptor): PMID 26231117
- Runx3 (runt related transcription factor 3): PMID 20544728
- Zbtb7b (zinc finger and BTB domain containing 7B): PMID 20544728

Targets, direction not stated (4):
- Foxp3 (forkhead box P3): PMID 21875956
- Gfi1 (growth factor independent 1 transcription repressor): PMID 26231117
- Il10 (interleukin 10): PMID 21875956
- Notch1 (notch 1): PMID 23015591
